Organism: Homo sapiens
Source: Almen2009, classes

Members (4):
- TMEM132A, TMEM132B, TMEM132D, TMEM132E

Category: TMEM132;Unknown_function